Mir3072 (MGI:MGI:4441432)
Organism: Mus musculus
Type: Gene Ontology causal activity model

Annotated activities:
- Mir3072 acts causally upstream of or within cellular response to phenylalanine [PMID 26822703]